Automatic matches of the figure's words to Homo sapiens gene names (unchecked): ATR, TOPBP1, ATRIP

Caption: The conserved ATR→CHK1 checkpoint signaling pathway in eukaryotes (, ). ssDNA can be formed as an intermediate structure during DNA repair or DNA replication. RPA binds to ssDNA, which then recruits ATR-ATRIP by interacting with ATRIP. RPA may also work with RAD17-RFC to load the 9-1-1 (RAD9-RAD1-HUS1) checkpoint clamp to the 5′ recessed junction. TopBP1 interacts with ATRIP-ATR and phosphorylated Rad9 in the 9-1-1 clamp. The ATR-activating domain of TopBP1 stimulates the kinase activity of ATR. ATR can phosphorylate the effector kinase CHK1 and Rad9 of 9-1-1 complex (dashed arrows and P letter in red). Phosphorylation of CHK1 by ATR requires the mediator Claspin that recruits CHK1 to the DNA damage site (, ). Note that the in vitro checkpoint system described in PNAS () represents a major part of the pathway that does not include 9-1-1 and Claspin.
Paper: ATRIP from TopBP1 to ATR—in vitro activation of a DNA damage checkpoint. Yong-jie Xu, et al. Proc Natl Acad Sci U S A. 2010 Aug 3;107(31):13561-13562. PMC2922222, F1
Pathway figure: Conserved ATR→CHK1 checkpoint signaling pathway in eukaryotes (, )
